MICA (Homo sapiens): relations recorded in Comparative Toxicogenomics Database
This database curates links between chemicals and genes. Its gene-to-gene pairs are inferred by rule, often only because both genes are linked to the same chemical, so the cited papers may not show a direct effect.

MICA has its expression controlled by ATM [PMID 23445485]; NFE2L2 [PMID 23023193].
MICA is affected by (+)-catechin [PMID 24763279]; 5-aza-2'-deoxycytidine [PMID 23300844]; Arsenic [PMID 25304211]; Arsenic Trioxide [PMID 18463537, 22521957]; Lactic Acid [PMID 30851411]; N(alpha)-methyl-L-tryptophan [PMID 31054353]; Resveratrol [PMID 22406996, 23445485]; avobenzone [PMID 31016361]; benzo[a]pyrene [PMID 27901495]; bis(2-chloroethyl) sulfide [PMID 19845377]; bisphenol A [PMID 31601247]; butanal [PMID 26079696]; caffeine [PMID 23445485]; cisplatin [PMID 23300844]; cobalt dichloride [PMID 19376846]; cyclosporin A [PMID 25562108]; doxorubicin [PMID 29803840]; entinostat [PMID 27188386]; ethyl methanesulfonate [PMID 23649840]; folic acid [PMID 16361273]; formaldehyde [PMID 23649840]; gefitinib [PMID 21951556]; ketoconazole [PMID 32060585]; lycopene [PMID 16886892]; malathion [PMID 32069766].
MICA is affected by methyl methanesulfonate [PMID 23649840]; paracetamol [PMID 22230336, 29067470]; phenobarbital [PMID 19159669]; propanal [PMID 26079696]; sodium arsenite [PMID 24516582]; sulfasalazine [PMID 15494508]; temozolomide [PMID 31758290]; thimerosal [PMID 27188386]; valproic acid [PMID 23179753, 25979313, 27188386, 29154799, 32060585]; vorinostat [PMID 27188386]; zearalenone [PMID 27757495].